Drug group: Lamifiban
KEGG drug group DG01420

[Class]
  Blood modifier agent
  DG01811  Fibrinogen receptor antagonist

[Members]
  D04659  Lamifiban (USAN/INN)
  D04660  Lamifiban hydrochloride (USAN)
